Reaction: 4-hydroxyphenylacetate,NADH:oxygen oxidoreductase (1-hydroxylating)
KEGG reaction R02514

Equation:
4-Hydroxyphenylacetate + Oxygen + NADH + H+ <=> Homogentisate + NAD+ + H2O

Compounds:
- H2O (C00001, H2O)
- NAD+ (C00003, C21H28N7O14P2)
- NADH (C00004, C21H29N7O14P2)
- Oxygen (C00007, O2)
- H+ (C00080, H)
- Homogentisate (C00544, C8H8O4)
- 4-Hydroxyphenylacetate (C00642, C8H8O3)

Substrate-product pairs:
- NAD+ / NADH (RC00001)
- Homogentisate / 4-Hydroxyphenylacetate (RC00193)

Pathways:
- Tyrosine metabolism (map00350)
- Microbial metabolism in diverse environments (map01120)

Enzymes:
- 4-hydroxyphenylacetate 1-monooxygenase (EC 1.14.13.18)

Comment:
- multi-step reaction
- NADPH (see R02516)

Cross-references:
- RHEA: 15164
